Text mining of the figure suggests these Homo sapiens genes: G6PD, PGD, RPE, OGDH, DLST, TKT, GAPDH, CS, ACLY, PDC, DLAT

Caption: Heatmap showing the expression patterns of key enzyme-coding genes in carbon metabolism-related pathways. Note: In the heatmap, color intensity represents the expression level of genes in the corresponding pathway, with red indicating upregulation and blue indicating downregulation. Each heatmap position corresponds to a specific gene. The color of the gene name indicates the regulation type: red for upregulation, green for downregulation, and orange for genes that show both upregulation and downregulation. One gene name corresponds to multiple IDs. Arrows indicate the generation relationships among metabolites
Paper: Identification and Functional Validation of Key Regulatory Genes for Leaf Development in Moso Bamboo (Phyllostachys edulis) Based on Transcriptome Data. Zhuo Lv, et al. Plants (Basel). 2026 Jun;15(11). PMC13259442, F6
Pathway figure: Heatmap showing the expression patterns of key enzyme-coding genes in carbon metabolism-related pathways
